Reaction catalysed:
- cis-4,5-dihydroxycyclohexa-2,6-diene-1,2-dicarboxylate + NAD(+) = 4,5-dihydroxyphthalate + NADH + H(+)
Rhea reactions: cis-4,5-dihydroxycyclohexa-2,6-diene-1,2-dicarboxylate + NAD(+) = 4,5-dihydroxyphthalate + NADH + H(+) (RHEA:13837)

This is EC 1.3.1.64, phthalate 4,5-cis-dihydrodiol dehydrogenase.
Class: Oxidoreductases (EC 1.-.-.-) > Acting on the CH-CH group of donors (EC 1.3.-.-) > With NAD(+) or NADP(+) as acceptor (EC 1.3.1.-)
Comments:
- Involved in the phthalate degradation pathway in bacteria.
